Glucuronic Acid
Mus musculus, Comparative Toxicogenomics Database, MeSH D020723

Effects on cell and tissue processes:
- [tris(chloroethyl)phosphate affects glucose metabolic process] which results in decreased abundance of Glucuronic Acid, in Liver (PMID 35780845)
